Organism: Xanthomonadales
Source: RegPrecise 3
Regulator type: Transcription factor
Regulation mode: repressor
Genomes: Xanthomonas campestris pv. campestris str. ATCC 33913 (3 genes); Xanthomonas axonopodis pv. citri str. 306 (3 genes)
Most common sites: TTGGGATCCCAA, TTGGGATCCAAA, TTTGGATCCCAA, AATGGAGCCCAT, ATGGGCTCCATT, ATTGGCTCCATT

Regulated gene orthologs, most conserved first:
- vanR (Transcriptional regulator for ferulate or vanillate catabolism): 2 of 2 genomes (XCC0803, XAC0877)
- pcaH (Protocatechuate 3,4-dioxygenase beta chain (EC 1.13.11.3)): 2 of 2 genomes (XCC0804, XAC0878)
- ligA (Protocatechuate 4,5-dioxygenase alpha chain (EC 1.13.11.8)): 2 of 2 genomes (XCC0805, XAC0879)

Regulog: VanR - Xanthomonadales
Biological process: Vanillate utilization
Effector: Vanillate
Regulator family: GntR/Others
